Outline Model for the Genetic Control of Appressorium Turgor Generation by the Rice Blast Fungus M
MAP Kinase and Protein Kinase A–Dependent Mobilization of Triacylglycerol and Glycogen during Appressorium Turgor Generation by Magnaporthe grisea. Eckhard Thines, et al. Plant Cell. 2000 Sep;12(9):1703-1718. PMC149080, F10

Outline Model for the Genetic Control of Appressorium Turgor Generation by the Rice Blast Fungus M. grisea.In this model, the mobilization of glycogen and triacylglycerol reserves to the developing appressorium occurs under control of the PMK1 MAPK pathway. Glycerol generation is achieved by degradation of triacylglycerol by triacylglycerol lipase, which is regulated by CPKA/SUM1-encoded PKA. Fatty acids are processed by β-oxidation and may be used to produce glycerol by way of the glyoxylate cycle and gluconeogenesis. Glycogen degradation, which is similarly regulated within the appressorium at the onset of turgor generation, is used to fuel glycolysis during glycerol accumulation and may contribute to glycerol production by the metabolism of dihydroxyacetone 3-phosphate (DHAP), dihydroxyacetone (DHA), or glyceraldehyde (GAD). Glycerol accumulation results in hydrostatic turgor and is translated into the force required for cuticle penetration by reorientation of the cytoskeleton, localized dissolution of the cell wall, and formation of penetration pegs. These processes are likely to be regulated by the action of PKA and stimulation of a signal transduction pathway involving the MPS1 MAPK (). In the model shown, genetic control points are shown in blue and putative enzymatic activities are given in green. GPH, glycogen phosphorylase (EC 2.4.1.1); TGL, triacylglycerol lipase (EC 3.1.1.3); GPD, NADH-dependent glycerol-3-phosphate dehydrogenase (EC 1.1.1.8); GD, NADPH-dependent glycerol dehydrogenase (EC 1.1.1.77). Multiple arrows indicate several intermediate steps in pathway not shown.
